Operon: ilvC
Organism: Escherichia coli K-12 MG1655
Source: RegulonDB 14.5
Location: 3957970-3959445, forward strand
Promoter sequences: the transcription start is the capital letter

Genes in order:
1. ilvC (b3774): ketol-acid reductoisomerase (NADP+)

Transcription units:
- ilvC, from promoter ilvCp (sigma70), start -58 from ilvC, sequence attgcaatgtgacgttgtgaatatatcaatttccgcaataaatttcctgtcatatagtgaAttcaatctcgcaaacgcgaa; activated by IlvY-(S)-2-acetolactate. Unrated evidence, PMID 3003115, 3062177, 9556617.
